Relations of Homo sapiens ARHGAP26-AS1 in Comparative Toxicogenomics Database, through Pathway Commons

ARHGAP26-AS1 is affected by Lactic Acid [PMID 30851411].